RHEA:85595: alpha-D-galactose 6-phosphate = beta-D-galactose 6-phosphate

Participants:
- alpha-D-galactose 6-phosphate [α-D-galactose 6-phosphate(2−)]: CHEBI:234470; formula C6H11O9P, charge -2; SMILES O=P([O-])([O-])OC[C@H]1O[C@H](O)[C@H](O)[C@@H](O)[C@H]1O
- beta-D-galactose 6-phosphate [β-D-galactose 6-phosphate(2−)]: CHEBI:234471; formula C6H11O9P, charge -2; SMILES O=P([O-])([O-])OC[C@H]1O[C@@H](O)[C@H](O)[C@@H](O)[C@H]1O
Reaction SMILES (left to right): O=P([O-])([O-])OC[C@H]1O[C@H](O)[C@H](O)[C@@H](O)[C@H]1O>>O=P([O-])([O-])OC[C@H]1O[C@@H](O)[C@H](O)[C@@H](O)[C@H]1O
Status: approved, chemically balanced.
Cross-references: MetaCyc RXN-14816
Comment: This reaction can occur spontaneously

Enzymes curated in Swiss-Prot (1 proteins, 1 organisms):
- Saccharomyces cerevisiae (strain ATCC 204508 / S288c) (Baker's yeast): YMR099C, Glucose-6-phosphate 1-epimerase (Q03161; experimental; PMID:16857670)

Literature: PMID:16857670
